EC 3.1.4.40: CMP-N-acylneuraminate phosphodiesterase

Other names: CMP-sialate hydrolase
Class: Hydrolases (EC 3.-.-.-) > Acting on ester bonds (EC 3.1.-.-) > Phosphoric diester hydrolases (EC 3.1.4.-)
Reaction catalysed:
- a CMP-N-acyl-beta-neuraminate + H2O = an N-acylneuraminate + CMP + H(+)
Rhea reactions: a CMP-N-acyl-beta-neuraminate + H2O = an N-acylneuraminate + CMP + H(+) (RHEA:20185)
